Organism: Legionella pneumophila

Sub-pathway: L-threonine from L-aspartate
Step 2 of 5: Aspartate-semialdehyde dehydrogenase, gene asd, UniProt O31219, EC 1.2.1.11
  L-aspartate 4-semialdehyde + phosphate + NADP(+) = 4-phospho-L-aspartate + NADPH + H(+) [RHEA:24284]
  Function: Catalyzes the NADPH-dependent formation of L-aspartate-semialdehyde (L-ASA) by the reductive dephosphorylation of L-aspartyl-4-phosphate.
  Evidence for the pathway: by sequence model

Pathway: L-threonine biosynthesis (amino-acid biosynthesis) in Legionella pneumophila.
